Organism: Streptococcus pyogenes serotype M12 (strain MGAS2096)

Sub-pathway: L-seryl-tRNA(Sec) from L-serine and tRNA(Sec)
Step 1 of 1: Serine--tRNA ligase, gene serS (MGAS2096_Spy1510), UniProt Q1JA99, EC 6.1.1.11
  tRNA(Ser) + L-serine + ATP = L-seryl-tRNA(Ser) + AMP + diphosphate + H(+) [RHEA:12292]
  tRNA(Sec) + L-serine + ATP = L-seryl-tRNA(Sec) + AMP + diphosphate + H(+) [RHEA:42580]
  Location: Cytoplasm
  Function: Catalyzes the attachment of serine to tRNA(Ser). Is also able to aminoacylate tRNA(Sec) with serine, to form the misacylated tRNA L-seryl-tRNA(Sec), which will be further converted into selenocysteinyl-tRNA(Sec).
  Evidence for the pathway: by sequence model

Pathway: selenocysteinyl-tRNA(Sec) biosynthesis (aminoacyl-trna biosynthesis) in Streptococcus pyogenes serotype M12 (strain MGAS2096).
